Organism: Homo sapiens

Receptors in cell-cell communication lists:
ITGAV+ITGB3: listed by CellPhoneDB v5; ligand-receptor

Ligand: OMD
Protein name: Osteomodulin